Schematic illustrations of (A) the preparation and functionalization of aaMOF, and (B) the chemoradiotherapy mechanism based on the tumor-responsive degradation of aaMOF acting against the self-defense pathway
All-component-active metal–organic frameworks for tailored chemoradiotherapy of self-defensive tumors†. Xiang Xu, et al. Chem Sci. 2025 Jun 26;16(31). PMC12242832, S1
